Disease: Congenital disorders of glycosylation type I
KEGG disease H00118
Category: Inherited metabolic disorder

Congenital disorders of glycosylation (CDG) are a group of disorders caused by defects in various genes for N-glycan biosynthesis. CDG type I is defined by mutations in genes encoding enzymes which involves disrupted synthesis of the lipid linked oligosaccharide precursor and its transfer to polypeptide chain of protein, affecting N-glycan assembly in cytosol and endoplasmic reticulum. An increasing number of disorders have been discovered, with many subtypes identified. PMM2-CDG is the most common form, with over 800 patients diagnosed mostly in Europe. Almost all type present in infancy. These diseases demonstrate a broad range of clinical manifestation, associated with developmental delay, psychomotor retardation, hypotonia, seizures, hepatomegaly, microcephaly, and pericardial effusion.

## Genes
  (CDG1A) PMM2 (phosphomannomutase 2)
  (CDG1B) MPI (mannose phosphate isomerase)
  (CDG1C) ALG6 (ALG6 alpha-1,3-glucosyltransferase)
  (CDG1D) ALG3 (ALG3 alpha-1,3- mannosyltransferase)
  (CDG1E) DPM1 (dolichyl-phosphate mannosyltransferase subunit 1, catalytic)
  (CDG1F) MPDU1 (mannose-P-dolichol utilization defect 1)
  (CDG1G) ALG12 (ALG12 alpha-1,6-mannosyltransferase)
  (CDG1H) ALG8 (ALG8 alpha-1,3-glucosyltransferase)
  (CDG1I) ALG2 (ALG2 alpha-1,3/1,6-mannosyltransferase)
  (CDG1J) DPAGT1 (dolichyl-phosphate N-acetylglucosaminephosphotransferase 1)
  (CDG1K) ALG1 (ALG1 chitobiosyldiphosphodolichol beta-mannosyltransferase)
  (CDG1L) ALG9 (ALG9 alpha-1,2-mannosyltransferase)
  (CDG1M) DOLK (dolichol kinase)
  (CDG1N) RFT1 (RFT1 glycolipid translocator homolog)
  (CDG1O) DPM3 (dolichyl-phosphate mannosyltransferase subunit 3, regulatory)
  (CDG1P) ALG11 (ALG11 alpha-1,2-mannosyltransferase)
  (CDG1Q) SRD5A3 (steroid 5 alpha-reductase 3)
  (CDG1R) DDOST (dolichyl-diphosphooligosaccharide--protein glycosyltransferase non-catalytic subunit)
  (CDG1S) ALG13 (ALG13 UDP-N-acetylglucosaminyltransferase subunit)
  (CDG1T) PGM1 (phosphoglucomutase 1)
  (CDG1U) DPM2 (dolichyl-phosphate mannosyltransferase subunit 2, regulatory)
  (CDG1WAR) STT3A (STT3 oligosaccharyltransferase complex catalytic subunit A)
  (CDG1X) STT3B (STT3 oligosaccharyltransferase complex catalytic subunit B)
  (CDG1Y) SSR4 (signal sequence receptor subunit 4)
  (CDG1AA) NUS1 (NUS1 dehydrodolichyl diphosphate synthase subunit)
  (CDG1BB) DHDDS (dehydrodolichyl diphosphate synthase subunit)
  (CDG1CC) MAGT1 (magnesium transporter 1)
  (CDG1DD) DHRSX (dehydrogenase/reductase X-linked)
  (CDG1EE) MAN2B2 (mannosidase alpha class 2B member 2)

## Pathways
  N-Glycan biosynthesis (hsa00510)

## Networks
  N-Glycan biosynthesis (nt06015)

## Classification
  Human diseases in ICD-11 classification > 05 Endocrine, nutritional or metabolic diseases > Metabolic disorders > Inborn errors of metabolism > 5C54  Inborn errors of glycosylation or other specified protein modification
  Pathway-based classification of diseases > Glycan/glycoprotein metabolism > nt06015  N-Glycan biosynthesis

## Cross-references
  ICD-11: 5C54.0
  MeSH: D018981
  OMIM: 212065 602579 603147 601110 608799 609180 607143 608104 607906 608093 608540 608776 610768 612015 612937 613661 612379 614507 300884 614921 615042 615596 615597 300934 617082 613861 301031 301133 621140

## References
  Marklova E and Albahri Z. Screening and diagnosis of congenital disorders of glycosylation. Clin Chim Acta 385:6-20 (2007) PMID:17716641 [marker]
  Sanz-Nebot V et al. Characterization of transferrin glycoforms in human serum by CE-UV and CE-ESI-MS. Electrophoresis 28:1949-57 (2007) PMID:17523137 [marker]
  Haeuptle MA and Hennet T. Congenital disorders of glycosylation: an update on defects affecting the biosynthesis of dolichol-linked oligosaccharides. Hum Mutat 30:1628-41 (2009) doi:10.1002/humu.21126
  Tegtmeyer LC et al. Multiple phenotypes in phosphoglucomutase 1 deficiency. N Engl J Med 370:533-42 (2014) doi:10.1056/NEJMoa1206605
  Neumann LM et al. Congenital disorder of glycosylation type 1a in a macrosomic 16-month-old boy with an atypical phenotype and homozygosity of the N216I mutation. Eur J Pediatr 162:710-3 (2003) PMID:12905014 [CDG1A]
  Vuillaumier-Barrot S et al. Protein losing enteropathy-hepatic fibrosis syndrome in Saguenay-Lac St-Jean, Quebec is a congenital disorder of glycosylation type Ib. J Med Genet 39:849-51 (2002) PMID:12414827 [CDG1B]
  Imbach T et al. A mutation in the human ortholog of the Saccharomyces cerevisiae ALG6 gene causes carbohydrate-deficient glycoprotein syndrome type-Ic. Proc Natl Acad Sci U S A 96:6982-7 (1999) PMID:10359825 [CDG1C]
  Denecke J et al. An activated 5' cryptic splice site in the human ALG3 gene generates a premature termination codon insensitive to nonsense-mediated mRNA decay in a new case of congenital disorder of glycosylation type Id (CDG-Id). Hum Mutat 23:477-86 (2004) PMID:15108280 [CDG1D]
  Kim S et al. Dolichol phosphate mannose synthase (DPM1) mutations define congenital disorder of glycosylation Ie (CDG-Ie) J Clin Invest 105:191-8 (2000) PMID:10642597 [CDG1E]
  Schenk B et al. MPDU1 mutations underlie a novel human congenital disorder of glycosylation, designated type If. J Clin Invest 108:1687-95 (2001) PMID:11733564 [CDG1F]
  Chantret I et al. Congenital disorders of glycosylation type Ig is defined by a deficiency in dolichyl-P-mannose:Man7GlcNAc2-PP-dolichyl mannosyltransferase. J Biol Chem 277:25815-22 (2002) PMID:11983712 [CDG1G]
  Schollen E et al. Clinical and molecular features of three patients with congenital disorders of glycosylation type Ih (CDG-Ih) (ALG8 deficiency). J Med Genet 41:550-6 (2004) PMID:15235028 [CDG1H]
  Thiel C et al. A new type of congenital disorders of glycosylation (CDG-Ii) provides new insights into the early steps of dolichol-linked oligosaccharide biosynthesis. J Biol Chem 278:22498-505 (2003) PMID:12684507 [CDG1I]
  Wu X et al. Deficiency of UDP-GlcNAc:Dolichol Phosphate N-Acetylglucosamine-1 Phosphate Transferase (DPAGT1) causes a novel congenital disorder of Glycosylation Type Ij. Hum Mutat 22:144-50 (2003) PMID:12872255 [CDG1J]
  Schwarz M et al. Deficiency of GDP-Man:GlcNAc2-PP-dolichol mannosyltransferase causes congenital disorder of glycosylation type Ik. Am J Hum Genet 74:472-81 (2004) PMID:14973778 [CDG1K]
  Frank CG et al. Identification and functional analysis of a defect in the human ALG9 gene: definition of congenital disorder of glycosylation type IL. Am J Hum Genet 75:146-50 (2004) PMID:15148656 [CDG1L]
  Kranz C et al. A defect in dolichol phosphate biosynthesis causes a new inherited disorder with death in early infancy. Am J Hum Genet 80:433-40 (2007) PMID:17273964 [CDG1M]
  Haeuptle MA et al. Human RFT1 deficiency leads to a disorder of N-linked glycosylation. Am J Hum Genet 82:600-6 (2008) PMID:18313027 [CDG1N]
  Lefeber DJ et al. Deficiency of Dol-P-Man synthase subunit DPM3 bridges the congenital disorders of glycosylation with the dystroglycanopathies. Am J Hum Genet 85:76-86 (2009) PMID:19576565 [CDG1O]
  Rind N et al. A severe human metabolic disease caused by deficiency of the endoplasmatic mannosyltransferase hALG11 leads to congenital disorder of glycosylation-Ip. Hum Mol Genet 19:1413-24 (2010) PMID:20080937 [CDG1P]
  Cantagrel V et al. SRD5A3 is required for converting polyprenol to dolichol and is mutated in a congenital glycosylation disorder. Cell 142:203-17 (2010) PMID:20637498 [CDG1Q]
  Jones MA et al. DDOST mutations identified by whole-exome sequencing are implicated in congenital disorders of glycosylation. Am J Hum Genet 90:363-8 (2012) PMID:22305527 [CDG1R]
  Timal S et al. Gene identification in the congenital disorders of glycosylation type I by whole-exome sequencing. Hum Mol Genet 21:4151-61 (2012) PMID:22492991 [CDG1S CDG1T]
  Barone R et al. DPM2-CDG: a muscular dystrophy-dystroglycanopathy syndrome with severe epilepsy. Ann Neurol 72:550-8 (2012) PMID:23109149 [CDG1U]
  Shrimal S et al. Mutations in STT3A and STT3B cause two congenital disorders of glycosylation. Hum Mol Genet 22:4638-45 (2013) PMID:23842455 [CDG1WAR CDG1X]
  Losfeld ME et al. A new congenital disorder of glycosylation caused by a mutation in SSR4, the signal sequence receptor 4 protein of the TRAP complex. Hum Mol Genet 23:1602-5 (2014) PMID:24218363 [CDG1Y]
  Park EJ et al. Mutation of Nogo-B receptor, a subunit of cis-prenyltransferase, causes a congenital disorder of glycosylation. Cell Metab 20:448-57 (2014) PMID:25066056 [CDG1AA]
  Sabry S et al. A case of fatal Type I congenital disorders of glycosylation (CDG I) associated with low dehydrodolichol diphosphate synthase (DHDDS) activity. Orphanet J Rare Dis 11:84 (2016) PMID:27343064 [CDG1BB]
  Blommaert E et al. Mutations in MAGT1 lead to a glycosylation disorder with a variable phenotype. Proc Natl Acad Sci U S A 116:9865-9870 (2019) PMID:31036665 [CDG1CC]
  Wilson MP et al. A pseudoautosomal glycosylation disorder prompts the revision of dolichol biosynthesis. Cell 187:3585-3601.e22 (2024) PMID:38821050 [CDG1DD]
  Verheijen J et al. Defining a new immune deficiency syndrome: MAN2B2-CDG. J Allergy Clin Immunol 145:1008-1011 (2020) PMID:31775018 [CDG1EE]
